A KEGG ortholog group

Reactions catalysed
  Estrone + H+ + Oxygen + NADPH <=> 16alpha-Hydroxyestrone + NADP+ + H2O (R02356)
  Dehydroepiandrosterone + H+ + Oxygen + NADPH <=> 16alpha-Hydroxydehydroepiandrosterone + NADP+ + H2O (R03408)
  Quinine + [Reduced NADPH---hemoprotein reductase] + Oxygen <=> 3-Hydroxyquinine + [Oxidized NADPH---hemoprotein reductase] + H2O (R05727)
  Naphthalene + NADPH + Oxygen + H+ <=> (1R,2S)-Naphthalene 1,2-oxide + NADP+ + H2O (R07000)
  Naphthalene + NADPH + Oxygen + H+ <=> (1S,2R)-Naphthalene 1,2-oxide + NADP+ + H2O (R07001)
  Linoleate + Oxygen + NADPH + H+ <=> 9(10)-EpOME + NADP+ + H2O (R07055)
  Linoleate + Oxygen + NADPH + H+ <=> 12(13)-EpOME + NADP+ + H2O (R07056)
  Benzo[a]pyrene + NADPH + Oxygen + H+ <=> Benzo[a]pyrene-9,10-oxide + NADP+ + H2O (R07079)
  Benzo[a]pyrene + NADPH + Oxygen + H+ <=> Benzo[a]pyrene-7,8-oxide + NADP+ + H2O (R07080)
  Benzo[a]pyrene + NADPH + Oxygen + H+ <=> Benzo[a]pyrene-4,5-oxide + NADP+ + H2O (R07081)
  Benzo[a]pyrene-7,8-dihydrodiol + NADPH + Oxygen + H+ <=> Benzo[a]pyrene-7,8-dihydrodiol-9,10-oxide + NADP+ + H2O (R07085)
  9-Hydroxybenzo[a]pyrene + NADPH + Oxygen + H+ <=> 9-Hydroxybenzo[a]pyrene-4,5-oxide + NADP+ + H2O (R07087)
  Irinotecan <=> APC (R08256)
  Irinotecan + 2 [Reduced NADPH---hemoprotein reductase] + 2 Oxygen <=> NPC + Glutaral + 2 [Oxidized NADPH---hemoprotein reductase] + 2 H2O (R08257)
  Codeine + [Reduced NADPH---hemoprotein reductase] + Oxygen <=> Norcodeine + Formaldehyde + [Oxidized NADPH---hemoprotein reductase] + H2O (R08264)
  Tamoxifen <=> N-Desmethyltamoxifen (R08268)
  Hydroxytamoxifen <=> Endoxifen (R08269)
  Tamoxifen + NADPH + Oxygen + H+ <=> alpha-Hydroxytamoxifen + NADP+ + H2O (R08271)
  N-Desmethyltamoxifen <=> N,N-Didesmethyltamoxifen (R08272)
  N-Desmethyltamoxifen + NADPH + H+ + Oxygen <=> alpha-Hydroxy-N-desmethyltamoxifen + H2O + NADP+ (R08274)
  Cyclophosphamide + NADPH + H+ + Oxygen <=> 4-Hydroxycyclophosphamide + NADP+ + H2O (R08275)
  Cyclophosphamide <=> Dechloroethylcyclophosphamide + Chloroacetaldehyde (R08276)
  4-Hydroxycyclophosphamide <=> 4-Ketocyclophosphamide (R08277)
  Ifosfamide + NADPH + H+ + Oxygen <=> 4-Hydroxyifosfamide + NADP+ + H2O (R08285)
  Ifosfamide <=> Dechloroethylcyclophosphamide + Chloroacetaldehyde (R08286)
  Ifosfamide <=> 2-Dechloroethylifosfamide + Chloroacetaldehyde (R08287)
  Lidocaine <=> Monoethylglycinexylidide (R08293)
  Lidocaine + NADPH + Oxygen + H+ <=> 3-Hydroxylidocaine + NADP+ + H2O (R08294)
  Felbamate + NADPH + H+ + Oxygen <=> p-Hydroxyfelbamate + NADP+ + H2O (R08303)
  Felbamate + NADPH + H+ + Oxygen <=> 2-Hydroxyfelbamate + NADP+ + H2O (R08304)
  Carbamazepine + NADPH + H+ + Oxygen <=> Carbamazepine-10,11-epoxide + NADP+ + H2O (R08312)
  Carbamazepine + NADPH + H+ + Oxygen <=> 3-Hydroxycarbamazepine + NADP+ + H2O (R08313)
  2-Hydroxycarbamazepine <=> 2-Hydroxyiminostilbene (R08318)
  Methadone <=> 2-Ethylidene-1,5-dimethyl-3,3-diphenylpyrrolidine (R08339)
  2-Ethylidene-1,5-dimethyl-3,3-diphenylpyrrolidine <=> 2-Ethyl-5-methyl-3,3-diphenyl-1-pyrroline (R08340)
  Levomethadyl acetate <=> L-alpha-Acetyl-N-normethadol (R08341)
  L-alpha-Acetyl-N-normethadol <=> L-alpha-Acetyl-N,N-dinormethadol (R08342)
  Citalopram <=> Demethylcitalopram (R08343)
  Retinoate + [Reduced NADPH---hemoprotein reductase] + Oxygen <=> all-trans-18-Hydroxyretinoic acid + [Oxidized NADPH---hemoprotein reductase] + H2O (R08390)
  Retinoate + NADPH + H+ + Oxygen <=> all-trans-5,6-Epoxyretinoic acid + NADP+ + H2O (R08391)
  Retinoate + [Reduced NADPH---hemoprotein reductase] + Oxygen <=> all-trans-4-Hydroxyretinoic acid + [Oxidized NADPH---hemoprotein reductase] + H2O (R08392)
  Aflatoxin B1 + Oxygen + NADPH + H+ <=> Aflatoxin Q1 + H2O + NADP+ (R09404)
  Aflatoxin B1 + Oxygen + NADPH + H+ <=> Aflatoxin B1-exo-8,9-epoxide + H2O + NADP+ (R09408)
  4-(N-Nitrosomethylamino)-1-(3-pyridyl)-1-butanone + Oxygen + NADPH + H+ <=> 4-Hydroxy-4-(methylnitrosoamino)-1-(3-pyridinyl)-1-butanone + H2O + NADP+ (R09423)

Pathways
  Steroid hormone biosynthesis (map00140)
  Linoleic acid metabolism (map00591)
  Retinol metabolism (map00830)
  Metabolism of xenobiotics by cytochrome P450 (map00980)
  Drug metabolism - cytochrome P450 (map00982)
  Drug metabolism - other enzymes (map00983)
  Metabolic pathways (map01100)
  Bile secretion (map04976)
  Chemical carcinogenesis - DNA adducts (map05204)
  Chemical carcinogenesis - receptor activation (map05207)

Diseases
  Vitamin D-dependent rickets (H01143)

Functional classification
  KEGG Orthology (KO) > Brite Hierarchies > Protein families: metabolism > Cytochrome P450
  Enzymes > 1. Oxidoreductases > 1.14  Acting on paired donors, with incorporation or reduction of molecular oxygen > 1.14.13  With NADH or NADPH as one donor, and incorporation of one atom of oxygen into the other donor > 1.14.13.32  albendazole monooxygenase
  Enzymes > 1. Oxidoreductases > 1.14  Acting on paired donors, with incorporation or reduction of molecular oxygen > 1.14.14  With reduced flavin or flavoprotein as one donor, and incorporation of one atom of oxygen into the other donor > 1.14.14.55  quinine 3-monooxygenase
  Enzymes > 1. Oxidoreductases > 1.14  Acting on paired donors, with incorporation or reduction of molecular oxygen > 1.14.14  With reduced flavin or flavoprotein as one donor, and incorporation of one atom of oxygen into the other donor > 1.14.14.56  1,8-cineole 2-exo-monooxygenase
  Enzymes > 1. Oxidoreductases > 1.14  Acting on paired donors, with incorporation or reduction of molecular oxygen > 1.14.14  With reduced flavin or flavoprotein as one donor, and incorporation of one atom of oxygen into the other donor > 1.14.14.57  taurochenodeoxycholate 6alpha-hydroxylase
  Enzymes > 1. Oxidoreductases > 1.14  Acting on paired donors, with incorporation or reduction of molecular oxygen > 1.14.14  With reduced flavin or flavoprotein as one donor, and incorporation of one atom of oxygen into the other donor > 1.14.14.73  albendazole monooxygenase (sulfoxide-forming)
  Cytochrome P450 > Cytochrome P450, animal type > CYP3 family

This ortholog is cytochrome P450 family 3 subfamily A4.
KEGG ortholog K17689
Symbol: CYP3A4
EC: 1.14.13.32, 1.14.14.55, 1.14.14.56, 1.14.14.57, 1.14.14.73, 1.14.14.-

Genes in model organisms
  Homo sapiens (human): CYP3A4

Cross-references
  GO: 0047638 0033780 0050591

References
  Gonzalez FJ et al. Human P450PCN1: sequence, chromosome localization, and direct evidence through cDNA expression that P450PCN1 is nifedipine oxidase. DNA 7:79-86 (1988) PMID:3267210 [CYP3A4]
  McArthur AG et al. Phylogenetic analysis of the cytochrome P450 3 (CYP3) gene family. J Mol Evol 57:200-11 (2003) doi:10.1007/s00239-003-2466-x
  Igarashi T et al. Marmoset liver cytochrome P450s: study for expression and molecular cloning of their cDNAs. Arch Biochem Biophys 339:85-91 (1997) PMID:9056237 [CYP3A21]
